A KEGG ortholog group

[Functional classification]
  KEGG Orthology (KO) > Not Included in Pathway or Brite > Unclassified: genetic information processing > Others

This ortholog is phage shock protein D.
KEGG ortholog K03971
Symbol: pspD

[Genes in model organisms]
  Escherichia coli K-12 MG1655: pspD

[References]
  Brissette JL et al. Characterization and sequence of the Escherichia coli stress-induced psp operon. J Mol Biol 220:35-48 (1991) PMID:1712397
